N-Phosphotaurocyamine
KEGG compound C03149
Also called: Taurocyamine phosphate; N(omega)-Phosphotaurocyamine

## Properties
* Formula: C3H10N3O6PS
* Exact mass: 247.0028
* Mol weight: 247.17

## Reactions
* ATP + Taurocyamine <=> ADP + N-Phosphotaurocyamine (R03785, EC 2.7.3.4)

## Pathways
* Taurine and hypotaurine metabolism (map00430)

## Cross-references
* PubChem: 6037
* ChEBI: 16621
* J-GLOBAL: J2.740.856G
